MNXR160993: Phospholipase A2 (14:0/18:2(9Z,12Z)) (phosphatidylethanolamine)

Reaction: Phosphatidylethanolamine(14:0/18:2(9Z,12Z)) + H2O = (9Z,12Z)-octadecadienoate + 1-tetradecanoyl-sn-glycero-3-phosphoethanolamine
Not balanced or not checked.
Compounds:
- Phosphatidylethanolamine(14:0/18:2(9Z,12Z)) (MNXM1093839; biggM:pe140182n6)
- H2O (WATER; mnx:WATER), H2O, charge 0, SMILES [H]O[H]
- (9Z,12Z)-octadecadienoate (MNXM1108069; chebi:30245), C18H31O2, charge -1, SMILES CCCCC/C=C\C/C=C\CCCCCCCC(=O)[O-]
- 1-tetradecanoyl-sn-glycero-3-phosphoethanolamine (MNXM1369092; chebi:84299), C19H40NO7P, charge 0, SMILES CCCCCCCCCCCCCC(=O)OC[C@@H](O)COP(=O)([O-])OCC[NH3+]

The same reaction in each source database:
- BiGG PLA2PE_MYRS_LNA_c (Phospholipase A2 (14:0/18:2(9Z,12Z)) (phosphatidylethanolamine)): H+ + Linoleic acid (all cis C18:2) n-6 + 1-Acyl-sn-glycero-3-phosphoethanolamine (n-C14:0) = H2O H2O + Phosphatidylethanolamine(14:0/18:2(9Z,12Z))
